Smallbone2013 - Glycolysis in S.cerevisiae - Iteration 06 (BioModels MODEL1303260006)

Organism: Saccharomyces cerevisiae

Smallbone2013 - Glycolysis in S.cerevisiae - Iteration 06
This model is described in the article:
A model of yeast glycolysis based on a consistent kinetic characterization of all its enzymes
Kieran Smallbone, Hanan L. Messiha, Kathleen M. Carroll, Catherine L. Winder, Naglis Malys, Warwick B. Dunn, Ettore Murabito, Neil Swainston, Joseph O. Dada, Farid Khan, Pınar Pir, Evangelos Simeonidis, Irena Spasić, Jill Wishart, Dieter Weichart, Neil W. Hayes, Daniel Jameson, David S. Broomhead, Stephen G. Oliver, Simon J. Gaskell, John E.G. McCarthy, Norman W. Paton, Hans V. Westerhoff, Douglas B. Kell, Pedro Mendes
FEBS Letters (in press)
Abstract:
We present an experimental and computational pipeline for the generation of kinetic models of metabolism, and demonstrate its application to glycolysis in Saccharomyces cerevisiae. Starting from an approximate mathematical model, we employ a “cycle of knowledge” strategy, identifying the steps with most control over flux. Kinetic parameters of the individual isoenzymes within these steps are measured experimentally under a standardised set of conditions. Experimental strategies are applied to establish a set of in vivo concentrations for isoenzymes and metabolites. The data are integrated into a mathematical model that is used to predict a new set of metabolite concentrations and reevaluate the control properties of the system. This bottom-up modelling study reveals that control over the metabolic network most directly involved in yeast glycolysis is more widely distributed than previously thought.

Compartments: cell (size 1) GO:0005829; extracellular (size 1) GO:0005576

Species
- ADP: in cell; initial 1.29; CHEBI:16761; KEGG C00008
- ATP: in cell; initial 4.29; CHEBI:15422; KEGG C00002
- acetaldehyde: symbol AcAld; in cell; initial 0.178141; CHEBI:15343; KEGG C00084
- 1,3-bisphosphoglycerate: symbol BPG; in cell; initial 0.000736873; CHEBI:16001; KEGG C00236
- dihydroxyacetone phosphate: symbol DHAP; in cell; initial 0.290344; CHEBI:16108; KEGG C00111
- fructose 1,6-bisphosphate: symbol F16bP; in cell; initial 1.1458; CHEBI:28013; KEGG C05378
- fructose 6-phosphate: symbol F6P; in cell; initial 0.0588603; CHEBI:16084; KEGG C05345
- glucose 1-phosphate: symbol G1P; in cell; initial 0.134812; CHEBI:16077
- glycerol 3-phosphate: symbol G3P; in cell; initial 0.0685007; CHEBI:15978; KEGG C00093
- glucose 6-phosphate: symbol G6P; in cell; initial 0.193121; CHEBI:17665; KEGG C00668
- glyceraldehyde 3-phosphate: symbol GAP; in cell; initial 0.0789728; CHEBI:29052; KEGG C00118
- glucose [cell]: symbol GLC; initial 1.57; CHEBI:4167; KEGG C00031
- NAD: in cell; initial 1.50329; CHEBI:15846; KEGG C00003
- 2-phosphoglycerate: symbol P2G; in cell; initial 0.0169345; CHEBI:17835; KEGG C00631
- 3-phosphoglycerate: symbol P3G; in cell; initial 0.117456; CHEBI:17794; KEGG C00197
- phosphoenolpyruvate: symbol PEP; in cell; initial 0.152501; CHEBI:18021; KEGG C00074
- pyruvate: symbol PYR; in cell; initial 0.527118; CHEBI:15361; KEGG C00022
- trehalose 6-phosphate: symbol T6P; in cell; initial 0.02; CHEBI:18283
- UDP: in cell; initial 0.2815; CHEBI:17659
- UTP: in cell; initial 0.6491; CHEBI:46398
- AMP: in cell; initial 0.44; fixed; CHEBI:16027; KEGG C00020
- NADH: in cell; initial 0.0867097; fixed; CHEBI:16908; KEGG C00004
- UDP glucose: symbol UDG; in cell; initial 0.467246; fixed; CHEBI:18066
- ethanol: symbol EtOH; in cell; initial 55.4726; fixed; CHEBI:16236; KEGG C00469
- fructose 2,6-bisphosphate: symbol F26bP; in cell; initial 0.003; fixed; CHEBI:28602; KEGG C00665
- glucose [extracellular]: symbol GLCx; initial 74; fixed; CHEBI:4167; KEGG C00031
- glycerol: symbol GLY; in cell; initial 0.15; fixed; CHEBI:17754; KEGG C00116
- succinate: symbol SUC; in cell; initial 0; fixed; CHEBI:30031; KEGG C00042
- trehalose: symbol TRH; in cell; initial 0.00384697; fixed; CHEBI:16551; KEGG C01083
- ADH1: in cell; initial 0.0409771; fixed
- ADH5: in cell; initial 0.0010625; fixed
- CDC19: in cell; initial 0.512098; fixed
- ENO1: in cell; initial 0.171593; fixed
- ENO2: in cell; initial 0.493612; fixed
- FBA1: in cell; initial 0.0367018; fixed
- GLK1: in cell; initial 0.0112717; fixed
- GPD1: in cell; initial 0.00170878; fixed
- GPD2: in cell; initial 0.000198351; fixed
- GPM1: in cell; initial 0.1825; fixed
- HOR2: in cell; initial 0.00136837; fixed
- HXK1: in cell; initial 0.00419519; fixed
- HXK2: in cell; initial 0.0153328; fixed
- PDC1: in cell; initial 0.266953; fixed
- PDC5: in cell; initial 0.00308869; fixed
- PDC6: in cell; initial 0.00163522; fixed
- PFK1: in cell; initial 0.0116963; fixed
- PFK2: in cell; initial 0.00975916; fixed
- PGI1: in cell; initial 0.0345727; fixed
- PGK1: in cell; initial 0.0644142; fixed
- PGM1: in cell; initial 0.000815574; fixed; SGD S000001610; UniProt P33401 PGM1
- PGM2: in cell; initial 0.000314672; fixed; SGD S000004711; UniProt P37012 PGM2
- PYK2: in cell; initial 0.00151748; fixed
- RHR2: in cell; initial 0.0127951; fixed
- TDH1: in cell; initial 0.0877162; fixed
- TDH2: in cell; initial 0; fixed
- TDH3: in cell; initial 1.0511; fixed
- TPI1: in cell; initial 0.0735895; fixed
- TPS1: in cell; initial 0.00084812; fixed; SGD S000000330; UniProt Q00764 TPS1
- TPS2: in cell; initial 0.000664963; fixed; SGD S000002481; UniProt P31688 TPS2
- UGP1: in cell; initial 0.00155053; fixed; SGD S000001518; UniProt P32861 UGP1

Reactions
1. alcohol dehydrogenase (biochemical reaction): acetaldehyde + NADH <=> ethanol + NAD
   modifiers: ADH1, ADH5, acetaldehyde, NADH, ethanol, NAD
   rate = cell * rmm_bb(AcAld, NADH, EtOH, NAD, Vmax, Kacald, Kiacald, Knadh, Kinadh, Ketoh, Kietoh, Knad, Kinad, Keq)
   with Vmax = 111.335 mM per second, Ketoh = 17 mM, Kinad = 0.92 mM, Keq = 14492.8, Knad = 0.17 mM, Knadh = 0.11 mM, Kinadh = 0.031 mM, Kacald = 1.11 mM, Kiacald = 1.1 mM, Kietoh = 90 mM
   KEGG R00754, EC 1.1.1.1, GO:0004022
2. adenylate kinase (biochemical reaction): 2 ADP <=> ATP + AMP
   modifiers: ADP, AMP, ATP
   rate = cell * rma(ADP * ADP, AMP * ATP, k, Keq)
   with k = 0.75 per mM per second, Keq = 0.45
   EC 2.7.4.3, GO:0004017, KEGG R00127
3. ATPase (biochemical reaction): ATP => ADP
   modifier: ATP
   rate = cell * imm1_np(ATP, Vmax, Katp)
   with Vmax = 1.13333 mM per second, Katp = 3 mM
   GO:0016887
4. enolase (biochemical reaction): 2-phosphoglycerate <=> phosphoenolpyruvate
   modifiers: ENO1, ENO2, 2-phosphoglycerate, phosphoenolpyruvate
   rate = cell * rmm1(P2G, PEP, Vmax, Kp2g, Kpep, Keq)
   with Vmax = 3.36 mM per second, Kp2g = 0.04 mM, Keq = 6.7, Kpep = 0.5 mM
   KEGG R00658, EC 4.2.1.11, GO:0004634
5. fructosebisphosphate aldolase (biochemical reaction): fructose 1,6-bisphosphate <=> dihydroxyacetone phosphate + glyceraldehyde 3-phosphate
   modifiers: FBA1, fructose 1,6-bisphosphate, dihydroxyacetone phosphate, glyceraldehyde 3-phosphate
   rate = cell * rmm_ub(F16bP, DHAP, GAP, Vmax, Kf16bp, Kdhap, Kgap, Kigap, Keq)
   with Vmax = 1.57817 mM per second, Kf16bp = 0.3 mM, Keq = 0.069 mM, Kdhap = 2 mM, Kgap = 2.4 mM, Kigap = 10 mM
   KEGG R01068, EC 4.1.2.13, GO:0004332
6. glycerol 3-phosphate dehydrogenase (biochemical reaction): dihydroxyacetone phosphate + NADH <=> glycerol 3-phosphate + NAD
   modifiers: ADP (lowers the rate), ATP (lowers the rate), fructose 1,6-bisphosphate (lowers the rate), GPD1, GPD2, dihydroxyacetone phosphate, NADH, glycerol 3-phosphate, NAD
   rate = cell * rmm2_3i(DHAP, NADH, G3P, NAD, F16bP, ATP, ADP, Vmax, Kdhap, Knadh, Kg3p, Knad, Kfbp, Katp, Kadp, Keq)
   with Vmax = 0.783333 mM per second, Knadh = 0.023 mM, Kdhap = 0.54 mM, Keq = 10000, Kfbp = 4.8 mM, Katp = 0.73 mM, Kadp = 2 mM, Knad = 0.93 mM, Kg3p = 1.2 mM
   EC 1.1.1.94, KEGG R00842
7. phosphoglyceromutase (biochemical reaction): 3-phosphoglycerate <=> 2-phosphoglycerate
   modifiers: GPM1, 3-phosphoglycerate, 2-phosphoglycerate
   rate = cell * rmm1(P3G, P2G, Vmax, Kp3g, Kp2g, Keq)
   with Vmax = 43.0833 mM per second, Kp3g = 1.2 mM, Keq = 0.19, Kp2g = 0.08 mM
   EC 5.4.2.1, GO:0004619, KEGG R01518
8. glycerol 3-phosphatase (biochemical reaction): glycerol 3-phosphate => glycerol
   modifiers: HOR2, RHR2, glycerol 3-phosphate
   rate = cell * imm1_np(G3P, Vmax, Kg3p)
   with Vmax = 0.883333 mM per second, Kg3p = 3.5 mM
   EC 3.1.3.21, KEGG R00841
9. hexokinase [GLK1] (biochemical reaction): glucose [cell] + ATP <=> glucose 6-phosphate + ADP
   modifiers: GLK1 (raises the rate), glucose [cell], ATP, glucose 6-phosphate, ADP
   rate = cell * rmm2(GLC, ATP, G6P, ADP, GLK1 * kcat, Kglc, Katp, Kg6p, Kadp, Keq_HXK)
   with kcat = 0.0721 per second, Kglc = 0.0106 mM, Katp = 0.865 mM, Kg6p = 30 mM, Kadp = 0.23 mM
   KEGG R02848, EC 2.7.1.1, GO:0004396
10. hexokinase [HXK1] (biochemical reaction): glucose [cell] + ATP <=> glucose 6-phosphate + ADP
   modifiers: HXK1 (raises the rate), trehalose 6-phosphate (lowers the rate), glucose [cell], ATP, glucose 6-phosphate, ADP
   rate = cell * hxk_t6p(GLC, ATP, G6P, ADP, T6P, HXK1 * kcat, Kglc, Katp, Kg6p, Kadp, Kit6p, Keq_HXK)
   with kcat = 10.2 per second, Kglc = 0.15 mM, Katp = 0.293 mM, Kg6p = 30 mM, Kadp = 0.23 mM, Kit6p = 0.2 mM
   KEGG R02848, EC 2.7.1.1, GO:0004396
11. hexokinase [HXK2] (biochemical reaction): glucose [cell] + ATP <=> glucose 6-phosphate + ADP
   modifiers: HXK2 (raises the rate), trehalose 6-phosphate (lowers the rate), glucose [cell], ATP, glucose 6-phosphate, ADP
   rate = cell * hxk_t6p(GLC, ATP, G6P, ADP, T6P, HXK2 * kcat, Kglc, Katp, Kg6p, Kadp, Kit6p, Keq_HXK)
   with kcat = 63.1 per second, Kglc = 0.2 mM, Katp = 0.195 mM, Kg6p = 30 mM, Kadp = 0.23 mM, Kit6p = 0.04 mM
   KEGG R02848, EC 2.7.1.1, GO:0004396
12. pyruvate decarboxylase (biochemical reaction): pyruvate => acetaldehyde
   modifiers: PDC1, PDC5, PDC6, pyruvate
   rate = cell * hill(PYR, Vmax, Kpyr, nH)
   with Vmax = 14.2967 mM per second, Kpyr = 4.33 mM, nH = 1.9
   KEGG R00636, EC 4.1.1.1, GO:0004737
13. phosphofructokinase (biochemical reaction): ATP + fructose 6-phosphate => ADP + fructose 1,6-bisphosphate
   modifiers: AMP (raises the rate), fructose 2,6-bisphosphate (raises the rate), PFK1, PFK2, fructose 6-phosphate, ATP, fructose 1,6-bisphosphate, ADP
   rate = cell * pfk_keq(F6P, ATP, F16bP, ADP, AMP, F26bP, min(PFK1, PFK2) * kcat, gR, Kf6p, Katp, L0, Ciatp, Kiatp, Camp, Kamp, Cf26, Kf26, Cf16, Kf16, Catp, Kadp, Keq)
   with kcat = 209.6 per second, gR = 5.12, Kf6p = 0.1 mM, Katp = 0.71 mM, L0 = 0.66, Ciatp = 100, Kiatp = 0.65 mM, Camp = 0.0845, Kamp = 0.0995 mM, Cf26 = 0.0174, Kf26 = 0.000682 mM, Cf16 = 0.397, Kf16 = 0.111 mM, Catp = 3, Kadp = 1 mM, Keq = 800
   EC 2.7.1.11, GO:0003872, KEGG R00756
14. phosphoglucose isomerase (biochemical reaction): glucose 6-phosphate <=> fructose 6-phosphate
   modifiers: PGI1, glucose 6-phosphate, fructose 6-phosphate
   rate = cell * rmm1(G6P, F6P, Vmax, Kg6p, Kf6p, Keq)
   with Vmax = 17.6 mM per second, Kg6p = 1.4 mM, Keq = 0.29, Kf6p = 0.3 mM
   KEGG R00771, EC 5.3.1.9, GO:0004347
15. 3-phosphoglycerate kinase (biochemical reaction): ADP + 1,3-bisphosphoglycerate <=> ATP + 3-phosphoglycerate
   modifiers: PGK1, 1,3-bisphosphoglycerate, ADP, 3-phosphoglycerate, ATP
   rate = cell * rmm2(BPG, ADP, P3G, ATP, Vmax, Kbpg, Kadp, Kp3g, Katp, Keq)
   with Vmax = 259.22 mM per second, Keq = 3200, Kp3g = 0.53 mM, Katp = 0.3 mM, Kbpg = 0.003 mM, Kadp = 0.2 mM
   KEGG R01512, EC 2.7.2.3, GO:0004618
16. phosphoglucomutase (biochemical reaction): glucose 6-phosphate <=> glucose 1-phosphate
   modifiers: PGM1, PGM2, glucose 6-phosphate, glucose 1-phosphate
   rate = rescale_TRH * cell * rmm1(G6P, G1P, Vmax, Kg6p, Kg1p, Keq)
   with Vmax = 0.00590833 mM per second, Kg6p = 0.05 mM, Kg1p = 0.023 mM, Keq = 0.1667
   EC 5.4.2.2
17. pyruvate kinase (biochemical reaction): ADP + phosphoenolpyruvate <=> ATP + pyruvate
   modifiers: CDC19, PYK2, phosphoenolpyruvate, ADP, pyruvate, ATP
   rate = cell * rmm2(PEP, ADP, PYR, ATP, Vmax, Kpep, Kadp, Kpyr, Katp, Keq)
   with Vmax = 16.6667 mM per second, Kpep = 0.14 mM, Kadp = 0.53 mM, Keq = 6500, Kpyr = 21 mM, Katp = 1.5 mM
   KEGG R00200, EC 2.7.1.40, GO:0004743
18. glyceraldehyde phosphate dehydrogenase (biochemical reaction): glyceraldehyde 3-phosphate + NAD <=> 1,3-bisphosphoglycerate + NADH
   modifiers: TDH1, TDH2, TDH3, glyceraldehyde 3-phosphate, NAD, 1,3-bisphosphoglycerate, NADH
   rate = cell * rmm2(GAP, NAD, BPG, NADH, Vmax, Kgap, Knad, Kbpg, Knadh, Keq)
   with Vmax = 19.2 mM per second, Kgap = 0.21 mM, Knad = 0.09 mM, Kbpg = 0.0098 mM, Knadh = 0.06 mM, Keq = 0.00533413
   KEGG R01061, EC 1.2.1.12, GO:0004365
19. triosephosphate isomerase (biochemical reaction): dihydroxyacetone phosphate <=> glyceraldehyde 3-phosphate
   modifiers: TPI1, dihydroxyacetone phosphate, glyceraldehyde 3-phosphate
   rate = cell * rma(DHAP, GAP, k, Keq)
   with k = 7500 per second, Keq = 0.045
   KEGG R01015, EC 5.3.1.1, GO:0004807
20. T6P phosphatase (biochemical reaction): trehalose 6-phosphate => trehalose
   modifiers: TPS1, TPS2, trehalose 6-phosphate
   rate = rescale_TRH * cell * imm1_np(T6P, Vmax, Kt6p)
   with Vmax = 0.108333 mM per second, Kt6p = 0.5 mM
   EC 3.1.3.12
21. T6P synthase (biochemical reaction): glucose 6-phosphate + UDP glucose => trehalose 6-phosphate + UDP
   modifiers: TPS1, TPS2, glucose 6-phosphate, UDP glucose
   rate = rescale_TRH * cell * imm2_np(G6P, UDG, Vmax, Kg6p, Kudg)
   with Vmax = 0.02285 mM per second, Kg6p = 3.8 mM, Kudg = 0.886 mM
   EC 2.4.1.15
22. UDP glucose phosphorylase (biochemical reaction): glucose 1-phosphate + UTP => UDP glucose
   modifiers: UGP1, UTP, glucose 1-phosphate, UDP glucose
   rate = rescale_TRH * cell * ugp_fun(UTP, G1P, UDG, Vmax, Kutp, Kiutp, Kg1p, Kiudg)
   with Vmax = 0.613667 mM per second, Kutp = 0.11 mM, Kiutp = 0.11 mM, Kg1p = 0.32 mM, Kiudg = 0.0035 mM
   EC 2.7.7.9
23. succinate branch (biochemical reaction): 3 NAD + 2 acetaldehyde => 3 NADH + succinate
   modifiers: acetaldehyde, NAD
   rate = cell * ima(AcAld * NAD, k)
   with k = 0.237257 per mM per second
   GO:0006105
24. UDP to UTP pseudoreaction (biochemical reaction): UDP + ATP => UTP + ADP
   modifiers: UDP, ATP
   rate = rescale_TRH * cell * ima(UDP * ATP, k)
   with k = 0.00345027 per mM per second
25. glucose transport (transport): glucose [extracellular] <=> glucose [cell]
   modifiers: glucose [extracellular], glucose [cell]
   rate = cell * fd(GLCx, GLC, Vmax, Kglc, Ki)
   with Vmax = 3.35 mM per second, Kglc = 0.9 mM, Ki = 0.91
   GO:0015758

Rules and equations
- AMP = max(sum_AXP - ATP - ADP, 0)
- NADH = max(sum_NAD - NAD, 0)
- UDG = max(sum_UXP - UTP - UDP, 0)
- energy_charge = (ATP + ADP / 2) / sum_AXP
- fit_conc = sqrt(((1 - DHAP * volume * NA / 3496987)^2 + (1 - F16bP * volume * NA / 13800392)^2 + (1 - F6P * volume * NA / 708930)^2 + (1 - G6P * volume * NA / 2326001)^2 + (1 - GAP * volume * NA / 951170)^2 + (1 - GLC * volume * NA / 18909525)^2 + (1 - PEP * volume * NA / 1836769)^2 + (1 - PYR * volume * NA / 6348755)^2 + (1 - sum_PXG * volume * NA / 1618640)^2) / 9)
- sum_PXG = P2G + P3G

Functions
- fd(S, P, V, K, Ki) = V * (S - P) / K / (1 + S / K + P / K + Ki * S / K * P / K)
- rmm2(S1, S2, P1, P2, V, KS1, KS2, KP1, KP2, Keq) = V * (S1 * S2 / (KS1 * KS2) - P1 * P2 / (KS1 * KS2 * Keq)) / ((1 + S1 / KS1 + P1 / KP1) * (1 + S2 / KS2 + P2 / KP2))
- rmm1(S, P, V, KS, KP, Keq) = V * (S / KS - P / (KS * Keq)) / (1 + S / KS + P / KP)
- rmm_ub(S, P1, P2, V, KS, KP1, KP2, KiP2, Keq) = V * (S / KS - P1 * P2 / (KS * Keq)) / (1 + S / KS + P1 / KP1 + P2 / KP2 + S * P2 / (KS * KiP2) + P1 * P2 / (KP1 * KP2))
- rma(S, P, k, Keq) = k * (S - P / Keq)
- hill(S, Vmax, KS, nH) = Vmax * (S / KS)^nH / (1 + (S / KS)^nH)
- rmm_bb(S1, S2, P1, P2, V, KS1, KiS1, KS2, KiS2, KP1, KiP1, KP2, KiP2, Keq) = V * (S1 * S2 / (KS1 * KiS2) - P1 * P2 / (KS1 * KiS2 * Keq)) / (1 + S2 / KiS2 + S1 * KS2 / (KiS2 * KS1) + P1 * KP2 / (KiP2 * KP1) + P2 / KiP2 + S1 * S2 / (KiS2 * KS1) + S2 * P1 * KP2 / (KiS2 * KiP2 * KP1) + S1 * P2 * KS2 / (KiS2 * KiP2 * KS1) + P1 * P2 / (KP1 * KiP2) + S1 * S2 * P1 / (KiS2 * KiP1 * KS1) + S1 * P1 * P2 / (KiS1 * KiP2 * KP1))
- ima(S, k) = k * S
- pfk_keq(F6P, ATP, F16bP, ADP, AMP, F26bP, Vmax, gR, Kf6p, Katp, L0, Ciatp, Kiatp, Camp, Kamp, Cf26, Kf26, Cf16, Kf16, Catp, Kadp, Keq) = Vmax * gR * F6P / Kf6p * ATP / Katp * (1 - F16bP * ADP / (F6P * ATP) / Keq) * (1 + F6P / Kf6p + ATP / Katp + gR * F6P / Kf6p * ATP / Katp + F16bP / Kf16 + ADP / Kadp + gR * F16bP / Kf16 * ADP / Kadp) / ((1 + F6P / Kf6p + ATP / Katp + gR * F6P / Kf6p * ATP / Katp + F16bP / Kf16 + ADP / Kadp + gR * F16bP / Kf16 * ADP / Kadp)^2 + L0 * ((1 + Ciatp * ATP / Kiatp) / (1 + ATP / Kiatp))^2 * ((1 + Camp * AMP / Kamp) / (1 + AMP / Kamp))^2 * ((1 + Cf26 * F26bP / Kf26 + Cf16 * F16bP / Kf16) / (1 + F26bP / Kf26 + F16bP / Kf16))^2 * (1 + Catp * ATP / Katp)^2)
- max(a, b) = (a + b + abs(a - b)) / 2
- imm1_np(S, V, KS) = V * S / KS / (1 + S / KS)
- rmm2_3i(S1, S2, P1, P2, i1, i2, i3, V, KS1, KS2, KP1, KP2, Ki1, Ki2, Ki3, Keq) = V / (KS1 * KS2) * (S1 * S2 - P1 * P2 / Keq) / ((1 + i1 / Ki1 + i2 / Ki2 + i3 / Ki3) * (1 + S1 / KS1 + P1 / KP1) * (1 + S2 / KS2 + P2 / KP2))
- min(a, b) = (a + b - abs(a - b)) / 2
- imm2_np(S1, S2, V, KS1, KS2) = V * S1 * S2 / (KS1 * KS2) / ((1 + S1 / KS1) * (1 + S2 / KS2))
- ugp_fun(UTP, G1P, UDG, Vmax, Kutp, Kiutp, Kg1p, Kiudg) = Vmax * UTP * G1P / (Kutp * Kg1p) / (Kiutp / Kutp + UTP / Kutp + G1P / Kg1p + UTP * G1P / (Kutp * Kg1p) + Kiutp / Kutp * UDG / Kiudg + G1P * UDG / (Kg1p * Kiudg))
- hxk_t6p(S1, S2, P1, P2, I, V, KS1, KS2, KP1, KP2, KI, Keq) = V * (S1 * S2 / (KS1 * KS2) - P1 * P2 / (KS1 * KS2 * Keq)) / ((1 + S1 / KS1 + P1 / KP1 + I / KI) * (1 + S2 / KS2 + P2 / KP2))

Parameters
Keq_HXK = 2000; NA (Avogadro constant) = 6.02214e+20 per mmol; rescale_TRH = 38.8857; sum_AXP = 6.02 mM; sum_NAD = 1.59 mM; sum_UXP = 1.39785 mM; volume = 2e-14 litre

Initial assignments
- ADH1 = 493540 / volume / NA
- ADH5 = 12797 / volume / NA
- CDC19 = 6167846 / volume / NA
- DHAP = 3496987 / volume / NA
- EtOH = 668127260 / volume / NA
- ENO1 = 2066714 / volume / NA
- ENO2 = 5945196 / volume / NA
- F16bP = 13800392 / volume / NA
- F6P = 708930 / volume / NA
- FBA1 = 442047 / volume / NA
- G6P = 2326001 / volume / NA
- GAP = 951170 / volume / NA
- GLC = 18909525 / volume / NA
- GPM1 = 2198082 / volume / NA
- GLK1 = 135760 / volume / NA
- G3P = 825042 / volume / NA
- GPD1 = 20581 / volume / NA
- GPD2 = 2389 / volume / NA
- G1P = 1623715 / volume / NA
- HXK1 = 50528 / volume / NA
- HXK2 = 184673 / volume / NA
- HOR2 = 16481 / volume / NA
- PEP = 1836769 / volume / NA
- PYR = 6348755 / volume / NA
- PDC1 = 3215253 / volume / NA
- PDC5 = 37201 / volume / NA
- PDC6 = 19695 / volume / NA
- PFK1 = 140873 / volume / NA
- PFK2 = 117542 / volume / NA
- PGI1 = 416403 / volume / NA
- PGK1 = 775823 / volume / NA
- PYK2 = 18277 / volume / NA
- PGM1 = 9823 / volume / NA
- PGM2 = 3790 / volume / NA
- RHR2 = 154108 / volume / NA
- TRH = 46334 / volume / NA
- TDH1 = 1056478 / volume / NA
- TDH3 = 12659757 / volume / NA
- TPI1 = 886332 / volume / NA
- TPS1 = 10215 / volume / NA
- TPS2 = 8009 / volume / NA
- UGP1 = 18675 / volume / NA